Reaction catalysed:
- thiamine diphosphate + ATP = thiamine triphosphate + ADP
Rhea reactions: thiamine diphosphate + ATP = thiamine triphosphate + ADP (RHEA:11240)

This is EC 2.7.4.15, thiamine-diphosphate kinase.
Class: Transferases (EC 2.-.-.-) > Transferring phosphorus-containing groups (EC 2.7.-.-) > Phosphotransferases with a phosphate group as acceptor (EC 2.7.4.-)
